# GNAL (part 2 of 2)
Type: protein
Organism: Homo sapiens
Identifier: P38405
Protein name: Guanine nucleotide-binding protein G(olf) subunit alpha

Curated causal relations that act on it:
- HTR6 (5-hydroxytryptamine receptor 6) up-regulates the activity of GNAL by binding.
  Evidence (PMID 31160049; Homo sapiens, HEK-293A cell; GPCR-Ga dataset): Here we systematically quantified ligand-induced interactions between 148 GPCRs and all 11 unique G alpha subunit C-termini. For each receptor, we probed chimeric G alpha subunit activation via a transforming growth factor-alpha (TGF alpha) shedding response in HEK293 cells lacking endogenous Gq/11- and G12/13- signaling.   We defined positive coupling if any member of the subfamily scored LogRAi ≥ -1 and negative coupling if all of the members scored LogRAi < -1 (Figure 3A-B). ROC analysis gives AUC = 0.78 (Figure S4A) when considering high-confidence known coupling data and suggested a threshold of LogRAi ≥ -1.0 for defining true couplings.   The score associated to this interaction has a LogRAi ≥ -1.0.
- HTR7 (5-hydroxytryptamine receptor 7) up-regulates the activity of GNAL by binding.
  Evidence (PMID 31160049; Homo sapiens, HEK-293A cell; GPCR-Ga dataset): Here we systematically quantified ligand-induced interactions between 148 GPCRs and all 11 unique G alpha subunit C-termini. For each receptor, we probed chimeric G alpha subunit activation via a transforming growth factor-alpha (TGF alpha) shedding response in HEK293 cells lacking endogenous Gq/11- and G12/13- signaling.   We defined positive coupling if any member of the subfamily scored LogRAi ≥ -1 and negative coupling if all of the members scored LogRAi < -1 (Figure 3A-B). ROC analysis gives AUC = 0.78 (Figure S4A) when considering high-confidence known coupling data and suggested a threshold of LogRAi ≥ -1.0 for defining true couplings.   The score associated to this interaction has a LogRAi ≥ -1.0.
- LPAR2 (Lysophosphatidic acid receptor 2) up-regulates the activity of GNAL by binding.
  Evidence (PMID 31160049; Homo sapiens, HEK-293A cell; GPCR-Ga dataset): Here we systematically quantified ligand-induced interactions between 148 GPCRs and all 11 unique G alpha subunit C-termini. For each receptor, we probed chimeric G alpha subunit activation via a transforming growth factor-alpha (TGF alpha) shedding response in HEK293 cells lacking endogenous Gq/11- and G12/13- signaling.   We defined positive coupling if any member of the subfamily scored LogRAi ≥ -1 and negative coupling if all of the members scored LogRAi < -1 (Figure 3A-B). ROC analysis gives AUC = 0.78 (Figure S4A) when considering high-confidence known coupling data and suggested a threshold of LogRAi ≥ -1.0 for defining true couplings.   The score associated to this interaction has a LogRAi ≥ -1.0.
- LPAR3 (Lysophosphatidic acid receptor 3) up-regulates the activity of GNAL by binding.
  Evidence (PMID 31160049; Homo sapiens, HEK-293A cell; GPCR-Ga dataset): Here we systematically quantified ligand-induced interactions between 148 GPCRs and all 11 unique G alpha subunit C-termini. For each receptor, we probed chimeric G alpha subunit activation via a transforming growth factor-alpha (TGF alpha) shedding response in HEK293 cells lacking endogenous Gq/11- and G12/13- signaling.   We defined positive coupling if any member of the subfamily scored LogRAi ≥ -1 and negative coupling if all of the members scored LogRAi < -1 (Figure 3A-B). ROC analysis gives AUC = 0.78 (Figure S4A) when considering high-confidence known coupling data and suggested a threshold of LogRAi ≥ -1.0 for defining true couplings.   The score associated to this interaction has a LogRAi ≥ -1.0.
- LPAR4 (Lysophosphatidic acid receptor 4) up-regulates the activity of GNAL by binding.
  Evidence (PMID 31160049; Homo sapiens, HEK-293A cell; GPCR-Ga dataset): Here we systematically quantified ligand-induced interactions between 148 GPCRs and all 11 unique G alpha subunit C-termini. For each receptor, we probed chimeric G alpha subunit activation via a transforming growth factor-alpha (TGF alpha) shedding response in HEK293 cells lacking endogenous Gq/11- and G12/13- signaling.   We defined positive coupling if any member of the subfamily scored LogRAi ≥ -1 and negative coupling if all of the members scored LogRAi < -1 (Figure 3A-B). ROC analysis gives AUC = 0.78 (Figure S4A) when considering high-confidence known coupling data and suggested a threshold of LogRAi ≥ -1.0 for defining true couplings.   The score associated to this interaction has a LogRAi ≥ -1.0.
- MC3R (Melanocortin receptor 3) up-regulates the activity of GNAL by binding.
  Evidence (PMID 31160049; Homo sapiens, HEK-293A cell; GPCR-Ga dataset): Here we systematically quantified ligand-induced interactions between 148 GPCRs and all 11 unique G alpha subunit C-termini. For each receptor, we probed chimeric G alpha subunit activation via a transforming growth factor-alpha (TGF alpha) shedding response in HEK293 cells lacking endogenous Gq/11- and G12/13- signaling.   We defined positive coupling if any member of the subfamily scored LogRAi ≥ -1 and negative coupling if all of the members scored LogRAi < -1 (Figure 3A-B). ROC analysis gives AUC = 0.78 (Figure S4A) when considering high-confidence known coupling data and suggested a threshold of LogRAi ≥ -1.0 for defining true couplings.   The score associated to this interaction has a LogRAi ≥ -1.0.
- MC4R (Melanocortin receptor 4) up-regulates the activity of GNAL by binding.
  Evidence (PMID 31160049; Homo sapiens, HEK-293A cell; GPCR-Ga dataset): Here we systematically quantified ligand-induced interactions between 148 GPCRs and all 11 unique G alpha subunit C-termini. For each receptor, we probed chimeric G alpha subunit activation via a transforming growth factor-alpha (TGF alpha) shedding response in HEK293 cells lacking endogenous Gq/11- and G12/13- signaling.   We defined positive coupling if any member of the subfamily scored LogRAi ≥ -1 and negative coupling if all of the members scored LogRAi < -1 (Figure 3A-B). ROC analysis gives AUC = 0.78 (Figure S4A) when considering high-confidence known coupling data and suggested a threshold of LogRAi ≥ -1.0 for defining true couplings.   The score associated to this interaction has a LogRAi ≥ -1.0.
- MC5R (Melanocortin receptor 5) up-regulates the activity of GNAL by binding.
  Evidence (PMID 31160049; Homo sapiens, HEK-293A cell; GPCR-Ga dataset): Here we systematically quantified ligand-induced interactions between 148 GPCRs and all 11 unique G alpha subunit C-termini. For each receptor, we probed chimeric G alpha subunit activation via a transforming growth factor-alpha (TGF alpha) shedding response in HEK293 cells lacking endogenous Gq/11- and G12/13- signaling.   We defined positive coupling if any member of the subfamily scored LogRAi ≥ -1 and negative coupling if all of the members scored LogRAi < -1 (Figure 3A-B). ROC analysis gives AUC = 0.78 (Figure S4A) when considering high-confidence known coupling data and suggested a threshold of LogRAi ≥ -1.0 for defining true couplings.   The score associated to this interaction has a LogRAi ≥ -1.0.
- MCHR1 (Melanin-concentrating hormone receptor 1) up-regulates the activity of GNAL by binding.
  Evidence (PMID 31160049; Homo sapiens, HEK-293A cell; GPCR-Ga dataset): Here we systematically quantified ligand-induced interactions between 148 GPCRs and all 11 unique G alpha subunit C-termini. For each receptor, we probed chimeric G alpha subunit activation via a transforming growth factor-alpha (TGF alpha) shedding response in HEK293 cells lacking endogenous Gq/11- and G12/13- signaling.   We defined positive coupling if any member of the subfamily scored LogRAi ≥ -1 and negative coupling if all of the members scored LogRAi < -1 (Figure 3A-B). ROC analysis gives AUC = 0.78 (Figure S4A) when considering high-confidence known coupling data and suggested a threshold of LogRAi ≥ -1.0 for defining true couplings.   The score associated to this interaction has a LogRAi ≥ -1.0.
- MCHR2 (Melanin-concentrating hormone receptor 2) up-regulates the activity of GNAL by binding.
  Evidence (PMID 31160049; Homo sapiens, HEK-293A cell; GPCR-Ga dataset): Here we systematically quantified ligand-induced interactions between 148 GPCRs and all 11 unique G alpha subunit C-termini. For each receptor, we probed chimeric G alpha subunit activation via a transforming growth factor-alpha (TGF alpha) shedding response in HEK293 cells lacking endogenous Gq/11- and G12/13- signaling.   We defined positive coupling if any member of the subfamily scored LogRAi ≥ -1 and negative coupling if all of the members scored LogRAi < -1 (Figure 3A-B). ROC analysis gives AUC = 0.78 (Figure S4A) when considering high-confidence known coupling data and suggested a threshold of LogRAi ≥ -1.0 for defining true couplings.   The score associated to this interaction has a LogRAi ≥ -1.0.
- MRGPRX1 (Mas-related G protein-coupled receptor member X1) up-regulates the activity of GNAL by binding.
  Evidence (PMID 31160049; Homo sapiens, HEK-293A cell; GPCR-Ga dataset): Here we systematically quantified ligand-induced interactions between 148 GPCRs and all 11 unique G alpha subunit C-termini. For each receptor, we probed chimeric G alpha subunit activation via a transforming growth factor-alpha (TGF alpha) shedding response in HEK293 cells lacking endogenous Gq/11- and G12/13- signaling.   We defined positive coupling if any member of the subfamily scored LogRAi ≥ -1 and negative coupling if all of the members scored LogRAi < -1 (Figure 3A-B). ROC analysis gives AUC = 0.78 (Figure S4A) when considering high-confidence known coupling data and suggested a threshold of LogRAi ≥ -1.0 for defining true couplings.   The score associated to this interaction has a LogRAi ≥ -1.0.
- MRGPRX2 (Mas-related G protein-coupled receptor member X2) up-regulates the activity of GNAL by binding.
  Evidence (PMID 31160049; Homo sapiens, HEK-293A cell; GPCR-Ga dataset): Here we systematically quantified ligand-induced interactions between 148 GPCRs and all 11 unique G alpha subunit C-termini. For each receptor, we probed chimeric G alpha subunit activation via a transforming growth factor-alpha (TGF alpha) shedding response in HEK293 cells lacking endogenous Gq/11- and G12/13- signaling.   We defined positive coupling if any member of the subfamily scored LogRAi ≥ -1 and negative coupling if all of the members scored LogRAi < -1 (Figure 3A-B). ROC analysis gives AUC = 0.78 (Figure S4A) when considering high-confidence known coupling data and suggested a threshold of LogRAi ≥ -1.0 for defining true couplings.   The score associated to this interaction has a LogRAi ≥ -1.0.
- NMBR (Neuromedin-B receptor) up-regulates the activity of GNAL by binding.
  Evidence (PMID 31160049; Homo sapiens; GPCR-Ga dataset): Here we systematically quantified ligand-induced interactions between 148 GPCRs and all 11 unique G alpha subunit C-termini. For each receptor, we probed chimeric G alpha subunit activation via a transforming growth factor-alpha (TGF alpha) shedding response in HEK293 cells lacking endogenous Gq/11- and G12/13- signaling.   We defined positive coupling if any member of the subfamily scored LogRAi ≥ -1 and negative coupling if all of the members scored LogRAi < -1 (Figure 3A-B). ROC analysis gives AUC = 0.78 (Figure S4A) when considering high-confidence known coupling data and suggested a threshold of LogRAi ≥ -1.0 for defining true couplings.   The score associated to this interaction has a LogRAi ≥ -1.0.
- OXGR1 (2-oxoglutarate receptor 1) up-regulates the activity of GNAL by binding.
  Evidence (PMID 31160049; Homo sapiens, HEK-293A cell; GPCR-Ga dataset): Here we systematically quantified ligand-induced interactions between 148 GPCRs and all 11 unique G alpha subunit C-termini. For each receptor, we probed chimeric G alpha subunit activation via a transforming growth factor-alpha (TGF alpha) shedding response in HEK293 cells lacking endogenous Gq/11- and G12/13- signaling.   We defined positive coupling if any member of the subfamily scored LogRAi ≥ -1 and negative coupling if all of the members scored LogRAi < -1 (Figure 3A-B). ROC analysis gives AUC = 0.78 (Figure S4A) when considering high-confidence known coupling data and suggested a threshold of LogRAi ≥ -1.0 for defining true couplings.   The score associated to this interaction has a LogRAi ≥ -1.0.
- OXTR (Oxytocin receptor) up-regulates the activity of GNAL by binding.
  Evidence (PMID 31160049; Homo sapiens, HEK-293A cell; GPCR-Ga dataset): Here we systematically quantified ligand-induced interactions between 148 GPCRs and all 11 unique G alpha subunit C-termini. For each receptor, we probed chimeric G alpha subunit activation via a transforming growth factor-alpha (TGF alpha) shedding response in HEK293 cells lacking endogenous Gq/11- and G12/13- signaling.   We defined positive coupling if any member of the subfamily scored LogRAi ≥ -1 and negative coupling if all of the members scored LogRAi < -1 (Figure 3A-B). ROC analysis gives AUC = 0.78 (Figure S4A) when considering high-confidence known coupling data and suggested a threshold of LogRAi ≥ -1.0 for defining true couplings.   The score associated to this interaction has a LogRAi ≥ -1.0.
- P2RY1 (P2Y purinoceptor 1) up-regulates the activity of GNAL by binding.
  Evidence (PMID 31160049; Homo sapiens, HEK-293A cell; GPCR-Ga dataset): Here we systematically quantified ligand-induced interactions between 148 GPCRs and all 11 unique G alpha subunit C-termini. For each receptor, we probed chimeric G alpha subunit activation via a transforming growth factor-alpha (TGF alpha) shedding response in HEK293 cells lacking endogenous Gq/11- and G12/13- signaling.   We defined positive coupling if any member of the subfamily scored LogRAi ≥ -1 and negative coupling if all of the members scored LogRAi < -1 (Figure 3A-B). ROC analysis gives AUC = 0.78 (Figure S4A) when considering high-confidence known coupling data and suggested a threshold of LogRAi ≥ -1.0 for defining true couplings.   The score associated to this interaction has a LogRAi ≥ -1.0.
- P2RY11 (P2Y purinoceptor 11) up-regulates the activity of GNAL by binding.
  Evidence (PMID 31160049; Homo sapiens, HEK-293A cell; GPCR-Ga dataset): Here we systematically quantified ligand-induced interactions between 148 GPCRs and all 11 unique G alpha subunit C-termini. For each receptor, we probed chimeric G alpha subunit activation via a transforming growth factor-alpha (TGF alpha) shedding response in HEK293 cells lacking endogenous Gq/11- and G12/13- signaling.   We defined positive coupling if any member of the subfamily scored LogRAi ≥ -1 and negative coupling if all of the members scored LogRAi < -1 (Figure 3A-B). ROC analysis gives AUC = 0.78 (Figure S4A) when considering high-confidence known coupling data and suggested a threshold of LogRAi ≥ -1.0 for defining true couplings.   The score associated to this interaction has a LogRAi ≥ -1.0.
- P2RY2 (P2Y purinoceptor 2) up-regulates the activity of GNAL by binding.
  Evidence (PMID 31160049; Homo sapiens, HEK-293A cell; GPCR-Ga dataset): Here we systematically quantified ligand-induced interactions between 148 GPCRs and all 11 unique G alpha subunit C-termini. For each receptor, we probed chimeric G alpha subunit activation via a transforming growth factor-alpha (TGF alpha) shedding response in HEK293 cells lacking endogenous Gq/11- and G12/13- signaling.   We defined positive coupling if any member of the subfamily scored LogRAi ≥ -1 and negative coupling if all of the members scored LogRAi < -1 (Figure 3A-B). ROC analysis gives AUC = 0.78 (Figure S4A) when considering high-confidence known coupling data and suggested a threshold of LogRAi ≥ -1.0 for defining true couplings.   The score associated to this interaction has a LogRAi ≥ -1.0.
- P2RY6 (P2Y purinoceptor 6) up-regulates the activity of GNAL by binding.
  Evidence (PMID 31160049; Homo sapiens, HEK-293A cell; GPCR-Ga dataset): Here we systematically quantified ligand-induced interactions between 148 GPCRs and all 11 unique G alpha subunit C-termini. For each receptor, we probed chimeric G alpha subunit activation via a transforming growth factor-alpha (TGF alpha) shedding response in HEK293 cells lacking endogenous Gq/11- and G12/13- signaling.   We defined positive coupling if any member of the subfamily scored LogRAi ≥ -1 and negative coupling if all of the members scored LogRAi < -1 (Figure 3A-B). ROC analysis gives AUC = 0.78 (Figure S4A) when considering high-confidence known coupling data and suggested a threshold of LogRAi ≥ -1.0 for defining true couplings.   The score associated to this interaction has a LogRAi ≥ -1.0.
- PTAFR (Platelet-activating factor receptor) up-regulates the activity of GNAL by binding.
  Evidence (PMID 31160049; Homo sapiens; GPCR-Ga dataset): Here we systematically quantified ligand-induced interactions between 148 GPCRs and all 11 unique G alpha subunit C-termini. For each receptor, we probed chimeric G alpha subunit activation via a transforming growth factor-alpha (TGF alpha) shedding response in HEK293 cells lacking endogenous Gq/11- and G12/13- signaling.   We defined positive coupling if any member of the subfamily scored LogRAi ≥ -1 and negative coupling if all of the members scored LogRAi < -1 (Figure 3A-B). ROC analysis gives AUC = 0.78 (Figure S4A) when considering high-confidence known coupling data and suggested a threshold of LogRAi ≥ -1.0 for defining true couplings.   The score associated to this interaction has a LogRAi ≥ -1.0.
- PTGDR (Prostaglandin D2 receptor) up-regulates the activity of GNAL by binding.
  Evidence (PMID 31160049; Homo sapiens, HEK-293A cell; GPCR-Ga dataset): Here we systematically quantified ligand-induced interactions between 148 GPCRs and all 11 unique G alpha subunit C-termini. For each receptor, we probed chimeric G alpha subunit activation via a transforming growth factor-alpha (TGF alpha) shedding response in HEK293 cells lacking endogenous Gq/11- and G12/13- signaling.   We defined positive coupling if any member of the subfamily scored LogRAi ≥ -1 and negative coupling if all of the members scored LogRAi < -1 (Figure 3A-B). ROC analysis gives AUC = 0.78 (Figure S4A) when considering high-confidence known coupling data and suggested a threshold of LogRAi ≥ -1.0 for defining true couplings.   The score associated to this interaction has a LogRAi ≥ -1.0.
- PTGER1 (Prostaglandin E2 receptor EP1 subtype) up-regulates the activity of GNAL by binding.
  Evidence (PMID 31160049; Homo sapiens; GPCR-Ga dataset): Here we systematically quantified ligand-induced interactions between 148 GPCRs and all 11 unique G alpha subunit C-termini. For each receptor, we probed chimeric G alpha subunit activation via a transforming growth factor-alpha (TGF alpha) shedding response in HEK293 cells lacking endogenous Gq/11- and G12/13- signaling.   We defined positive coupling if any member of the subfamily scored LogRAi ≥ -1 and negative coupling if all of the members scored LogRAi < -1 (Figure 3A-B). ROC analysis gives AUC = 0.78 (Figure S4A) when considering high-confidence known coupling data and suggested a threshold of LogRAi ≥ -1.0 for defining true couplings.   The score associated to this interaction has a LogRAi ≥ -1.0.
- PTGER2 (Prostaglandin E2 receptor EP2 subtype) up-regulates the activity of GNAL by binding.
  Evidence (PMID 31160049; Homo sapiens, HEK-293A cell; GPCR-Ga dataset): Here we systematically quantified ligand-induced interactions between 148 GPCRs and all 11 unique G alpha subunit C-termini. For each receptor, we probed chimeric G alpha subunit activation via a transforming growth factor-alpha (TGF alpha) shedding response in HEK293 cells lacking endogenous Gq/11- and G12/13- signaling.   We defined positive coupling if any member of the subfamily scored LogRAi ≥ -1 and negative coupling if all of the members scored LogRAi < -1 (Figure 3A-B). ROC analysis gives AUC = 0.78 (Figure S4A) when considering high-confidence known coupling data and suggested a threshold of LogRAi ≥ -1.0 for defining true couplings.   The score associated to this interaction has a LogRAi ≥ -1.0.
- PTGER4 (Prostaglandin E2 receptor EP4 subtype) up-regulates the activity of GNAL by binding.
  Evidence (PMID 31160049; Homo sapiens, HEK-293A cell; GPCR-Ga dataset): Here we systematically quantified ligand-induced interactions between 148 GPCRs and all 11 unique G alpha subunit C-termini. For each receptor, we probed chimeric G alpha subunit activation via a transforming growth factor-alpha (TGF alpha) shedding response in HEK293 cells lacking endogenous Gq/11- and G12/13- signaling.   We defined positive coupling if any member of the subfamily scored LogRAi ≥ -1 and negative coupling if all of the members scored LogRAi < -1 (Figure 3A-B). ROC analysis gives AUC = 0.78 (Figure S4A) when considering high-confidence known coupling data and suggested a threshold of LogRAi ≥ -1.0 for defining true couplings.   The score associated to this interaction has a LogRAi ≥ -1.0.
- PTGFR (Prostaglandin F2-alpha receptor) up-regulates the activity of GNAL by binding.
  Evidence (PMID 31160049; Homo sapiens; GPCR-Ga dataset): Here we systematically quantified ligand-induced interactions between 148 GPCRs and all 11 unique G alpha subunit C-termini. For each receptor, we probed chimeric G alpha subunit activation via a transforming growth factor-alpha (TGF alpha) shedding response in HEK293 cells lacking endogenous Gq/11- and G12/13- signaling.   We defined positive coupling if any member of the subfamily scored LogRAi ≥ -1 and negative coupling if all of the members scored LogRAi < -1 (Figure 3A-B). ROC analysis gives AUC = 0.78 (Figure S4A) when considering high-confidence known coupling data and suggested a threshold of LogRAi ≥ -1.0 for defining true couplings.   The score associated to this interaction has a LogRAi ≥ -1.0.
- PTGIR (Prostacyclin receptor) up-regulates the activity of GNAL by binding.
  Evidence (PMID 31160049; Homo sapiens, HEK-293A cell; GPCR-Ga dataset): Here we systematically quantified ligand-induced interactions between 148 GPCRs and all 11 unique G alpha subunit C-termini. For each receptor, we probed chimeric G alpha subunit activation via a transforming growth factor-alpha (TGF alpha) shedding response in HEK293 cells lacking endogenous Gq/11- and G12/13- signaling.   We defined positive coupling if any member of the subfamily scored LogRAi ≥ -1 and negative coupling if all of the members scored LogRAi < -1 (Figure 3A-B). ROC analysis gives AUC = 0.78 (Figure S4A) when considering high-confidence known coupling data and suggested a threshold of LogRAi ≥ -1.0 for defining true couplings.   The score associated to this interaction has a LogRAi ≥ -1.0.
- S1PR3 (Sphingosine 1-phosphate receptor 3) up-regulates the activity of GNAL by binding.
  Evidence (PMID 31160049; Homo sapiens, HEK-293A cell; GPCR-Ga dataset): Here we systematically quantified ligand-induced interactions between 148 GPCRs and all 11 unique G alpha subunit C-termini. For each receptor, we probed chimeric G alpha subunit activation via a transforming growth factor-alpha (TGF alpha) shedding response in HEK293 cells lacking endogenous Gq/11- and G12/13- signaling.   We defined positive coupling if any member of the subfamily scored LogRAi ≥ -1 and negative coupling if all of the members scored LogRAi < -1 (Figure 3A-B). ROC analysis gives AUC = 0.78 (Figure S4A) when considering high-confidence known coupling data and suggested a threshold of LogRAi ≥ -1.0 for defining true couplings.   The score associated to this interaction has a LogRAi ≥ -1.0.
- TACR1 (Substance-P receptor) up-regulates the activity of GNAL by binding.
  Evidence (PMID 31160049; Homo sapiens, HEK-293A cell; GPCR-Ga dataset): Here we systematically quantified ligand-induced interactions between 148 GPCRs and all 11 unique G alpha subunit C-termini. For each receptor, we probed chimeric G alpha subunit activation via a transforming growth factor-alpha (TGF alpha) shedding response in HEK293 cells lacking endogenous Gq/11- and G12/13- signaling.   We defined positive coupling if any member of the subfamily scored LogRAi ≥ -1 and negative coupling if all of the members scored LogRAi < -1 (Figure 3A-B). ROC analysis gives AUC = 0.78 (Figure S4A) when considering high-confidence known coupling data and suggested a threshold of LogRAi ≥ -1.0 for defining true couplings.   The score associated to this interaction has a LogRAi ≥ -1.0.
- TACR3 (Neuromedin-K receptor) up-regulates the activity of GNAL by binding.
  Evidence (PMID 31160049; Homo sapiens, HEK-293A cell; GPCR-Ga dataset): Here we systematically quantified ligand-induced interactions between 148 GPCRs and all 11 unique G alpha subunit C-termini. For each receptor, we probed chimeric G alpha subunit activation via a transforming growth factor-alpha (TGF alpha) shedding response in HEK293 cells lacking endogenous Gq/11- and G12/13- signaling.   We defined positive coupling if any member of the subfamily scored LogRAi ≥ -1 and negative coupling if all of the members scored LogRAi < -1 (Figure 3A-B). ROC analysis gives AUC = 0.78 (Figure S4A) when considering high-confidence known coupling data and suggested a threshold of LogRAi ≥ -1.0 for defining true couplings.   The score associated to this interaction has a LogRAi ≥ -1.0.
- UTS2R (Urotensin-2 receptor) up-regulates the activity of GNAL by binding.
  Evidence (PMID 31160049; Homo sapiens, HEK-293A cell; GPCR-Ga dataset): Here we systematically quantified ligand-induced interactions between 148 GPCRs and all 11 unique G alpha subunit C-termini. For each receptor, we probed chimeric G alpha subunit activation via a transforming growth factor-alpha (TGF alpha) shedding response in HEK293 cells lacking endogenous Gq/11- and G12/13- signaling.   We defined positive coupling if any member of the subfamily scored LogRAi ≥ -1 and negative coupling if all of the members scored LogRAi < -1 (Figure 3A-B). ROC analysis gives AUC = 0.78 (Figure S4A) when considering high-confidence known coupling data and suggested a threshold of LogRAi ≥ -1.0 for defining true couplings.   The score associated to this interaction has a LogRAi ≥ -1.0.